CaMKII Represses Transcriptionally-Active Beta-Catenin to Mediate Acute Ethanol Neurodegeneration and Can Phosphorylate Beta-Catenin
CaMKII Represses Transcriptionally-Active β-Catenin to Mediate Acute Ethanol Neurodegeneration and Can Phosphorylate β-Catenin. George R. Flentke, et al. J Neurochem. ;128(4):523-535. PMC3946158, Figure 7

Shown is a summary of published studies (; , ; ; ) and results herein. Ethanol’s interaction with a G protein-coupled receptor (GPCR) of unknown identity activates Gαi2/3 and Gβγ. Within seconds, the latter stimulates the phospholipase Cβ (PLCβ)-mediated synthesis of inositol-1,4,6-trisphosphate (Ins[1,4,5]P3) and calcium release predominantly from intracellular stores. The calcium transient activates CaMKII, which may directly phosphorylate and destabilize β-catenin. CaMKII might additionally act indirectly via NLK/TCF. This loss terminates β-catenin’s transcriptional activity and its protective effects on neural crest survival, and instead promotes cell death within these cells.
